An enzyme

[Reaction]
- (R)-lactate = 2-oxopropanal + H2O

[Reactions in KEGG]
- (R)-Lactate <=> Methylglyoxal + H2O (R09796)

[Substrates]
- (R)-lactate

[Products]
- 2-oxopropanal; H2O

[Pathways]
- Pyruvate metabolism (map00620)
- Metabolic pathways (map01100)
- Microbial metabolism in diverse environments (map01120)

This enzyme is D-lactate dehydratase.
EC 4.2.1.130
Class: Lyases > Carbon-oxygen lyases > Hydro-lyases
Systematic name: (R)-lactate hydro-lyase
Also called: glyoxylase III; GLO3

[Comment]
- The enzyme, described from the fungi Candida albicans and Schizosaccharomyces pombe, converts 2-oxopropanal to (R)-lactate in a single glutathione (GSH)-independent step. The other known route for this conversion is the two-step GSH-dependent pathway catalysed by EC 4.4.1.5 (lactoylglutathione lyase) and EC 3.1.2.6 (hydroxyacylglutathione hydrolase).

[Orthologs]
- D-lactate dehydratase (GLX3, HSP31, K22211): budding yeast HSP31, SNO4, HSP33, HSP32
- D-lactate dehydratase / protein deglycase (hchA, K05523): E. coli hchA
- D-lactate dehydratase (DJ1D, K18881): Arabidopsis YLS5, DJ1D, DJ1F

[History]
- EC 4.2.1.130 created 2011

[References]
- Hasim S et al. A glutathione-independent glyoxalase of the DJ-1 superfamily plays an important role in managing metabolically generated methylglyoxal in Candida albicans. J Biol Chem 289:1662-74 (2014) PMID:24302734
- Zhao Q et al. Identification of glutathione (GSH)-independent glyoxalase III from Schizosaccharomyces pombe. BMC Evol Biol 14:86 (2014) PMID:24758716
